Possible Homo sapiens genes, matched automatically to the figure's text: SOD3, SOD2, INHA, SOD1, STAB2

Caption: Potential involvement of superoxide in INH action. INH is shown as a prodrug activated by KatG protein (catalase-peroxidase) or Mn2+ action. At the left of the figure is a schema showing the resting form of KatG (FeIII KatG) being converted to an active form by two pathways, one of which (a) requires superoxide (·O2−). On the right is a schema showing activation of INH by an Mn2+-dependent pathway that also involves superoxide (b), as indicated by inhibition by superoxide dismutase (SOD). This pathway is shown with a dashed line because it is unlikely to be significant in vivo (see text); in vivo, there may be a comparable katG-independent, peroxide-dependent activation (). Activated INH (INH*) blocks mycolic acid synthesis by inactivating InhA in M. smegmatis and AcpM-KasA in M. tuberculosis. Reactive oxygen species (ROS) arise during activation of INH (, ) or from the presence of superoxide (c). The AhpC protein appears to limit accumulation of the macromolecular oxidative damage that is expected to arise from activation of INH or the presence of superoxide. Wavy lines indicate inhibition of a pathway; lines with a perpendicular bar indicate inhibition of enzymes.
Paper: Role of Superoxide in Catalase-Peroxidase-Mediated Isoniazid Action against Mycobacteria. Jian-Ying Wang, et al. Antimicrob Agents Chemother. 1998 Mar;42(3):709-711. PMC105525, F1
Pathway figure: Potential involvement of superoxide in INH action
